Organism: Bacillus amyloliquefaciens FZB42
Source: RegPrecise 3
Regulator type: Transcription factor
Regulation mode: activator
Size: 4 genes in 1 operons
Method: comparative genomics reconstruction; positions are relative to the first gene's start codon

Regulated operons:
- feuA-feuB-feuC-ybbA. Site: TCCATGG-(15)-TCCATGG at -97 (score 8.2). Genes: feuA (RBAM_002120): Ferric?bacillibactin ABC transporter substrate-binding protein; feuB (RBAM_002110): Ferric?bacillibactin ABC transporter permease; feuC (RBAM_002100): Ferric?bacillibactin ABC transporter permease; ybbA (RBAM_002090): Putative iron-chelator esterase.

Regulon: Btr regulon
Biological process: Iron homeostasis
Effector: Bacillibactin; Fe-Bacillibactin
Regulator family: AraC
Regulator locus tag: RBAM_002130
Regulog: Btr - Bacillales
